(2R)-4',5,7-trihydroxyflavan-4-one (cpd24140) in ModelSEED biochemistry

formula C15H12O5, charge 0, mass 272.0; SMILES O=C1C[C@H](c2ccc(O)cc2)Oc2cc(O)cc(O)c21; InChIKey FTVWIRXFELQLPI-CYBMUJFWSA-N

Synonyms: (2R)-4',5,7-trihydroxyflavanone; (2R)-5,7,4'-trihydroxyflavone; (2R)-naringenin; (R)-naringenin

MetaCyc CPD-14042

Formed in:
- Isosalipurpol => (2R)-4',5,7-trihydroxyflavan-4-one (rxn36668, EC 5.5.1.6)
Consumed in:
- O2 + 2-Oxoglutarate + (2R)-4',5,7-trihydroxyflavan-4-one => CO2 + Succinate + (-)-dihydrokaempferol (rxn43440)